EC 1.2.1.108: aldehyde-generating fatty acyl-CoA reductase (BRENDA)

Protein in Botryococcus braunii: studied in [Wang 1995]
Substrates and products in Botryococcus braunii: no activity with NADPH [Wang 1995]; palmitaldehyde + NADH + H+ -> palmityl alcohol + NAD+ [Wang 1995]; palmitoyl-CoA + NADH + H+ -> palmitaldehyde + NAD+ + CoA [Wang 1995]
Cofactors in Botryococcus braunii: ATP [Wang 1995]; NADH [Wang 1995]
Localisation in Botryococcus braunii: membrane [Wang 1995]
Subunits in Botryococcus braunii: x * 35000, SDS-PAGE [Wang 1995]
Storage in Botryococcus braunii: the purified enzyme undergoes degradation during storage at -20°C [Wang 1995]
Purification in Botryococcus braunii: Blue A agarose column chromatography and palmitoyl-CoA agarose affinity column chromatography [Wang 1995]
Names used in Botryococcus braunii: aldehyde-generating fatty acyl-CoA reductase [Wang 1995]

References:
[Wang 1995] Wang, X.; Kolattukudy, P.E. Solubilization and purification of aldehyde-generating fatty acyl-CoA reductase from green alga Botryococcus braunii (1995), FEBS Lett., 370, 15-18.